# N-NOS-CHIP-HSP70-1 complex

Organism: Homo sapiens

## Subunits
Heat shock 70 kDa protein 1A/1B (HSPA1A, UniProt P08107). In cooperation with other chaperones, Hsp70s stabilize preexistent proteins against aggregation and mediate the folding of newly translated polypeptides in the cytosol as well as within organelles. These chaperones participate in all these processes through their ability to recognize nonnative conformations of other proteins. They bind extended peptide segments with a net hydrophobic character exposed by polypeptides during translation and membrane translocation, or following stress-induced damage. In case of rotavirus A infection, serves as a post-attachment receptor for the virus to facilitate entry into the cell
Nitric oxide synthase, brain (NOS1, UniProt P29475), EC 1.14.13.39. Produces nitric oxide (NO) which is a messenger molecule with diverse functions throughout the body. In the brain and peripheral nervous system, NO displays many properties of a neurotransmitter. Probably has nitrosylase activity and mediates cysteine S-nitrosylation of cytoplasmic target proteins such SRR.
E3 ubiquitin-protein ligase CHIP (STUB1, UniProt Q9UNE7), EC 2.3.2.27. E3 ubiquitin-protein ligase which targets misfolded chaperone substrates towards proteasomal degradation. Collaborates with ATXN3 in the degradation of misfolded chaperone substrates: ATXN3 restricting the length of ubiquitin chain attached to STUB1/CHIP substrates and preventing further chain extension. Ubiquitinates NOS1 in concert with Hsp70 and Hsp40. Modulates the activity of several chaperone complexes, including Hsp70, Hsc70 and Hsp90. Mediates transfer of non-canonical short ubiquitin chains to HSPA8 that have no effect on HSPA8 degradation. Mediates polyubiquitination of DNA polymerase beta (POLB) at 'Lys-41', 'Lys-61' and 'Lys-81', thereby playing a role in base-excision repair: catalyzes polyubiquitination by amplifying the HUWE1/ARF-BP1-dependent monoubiquitination and leading to POLB-degradation by the proteasome. Mediates polyubiquitination of CYP3A4. Ubiquitinates EPHA2 and may regulate the receptor stability and activity through proteasomal degradation. Acts as a co-chaperone for HSPA1A and HSPA1B chaperone proteins and promotes ubiquitin-mediated protein degradation (PubMed:27708256). Negatively regulates the suppressive function of regulatory T-cells (Treg) during inflammation by mediating the ubiquitination and degradation of FOXP3 in a HSPA1A/B-dependent manner (PubMed:23973223). Likely mediates polyubiquitination and downregulates plasma membrane expression of PD-L1/CD274, an immune inhibitory ligand critical for immune tolerance to self and antitumor immunity. Negatively regulates TGF-beta signaling by modulating the basal level of SMAD3 via ubiquitin-mediated degradation (PubMed:24613385).